Organism: Frankineae/Propionibacterineae/Pseudonocardiaceae
Source: RegPrecise 3
Regulator type: Transcription factor
Regulation mode: repressor
Genomes: Frankia sp. EAN1pec (21 genes); Frankia sp. CcI3 (21 genes); Nocardioides sp. JS614 (21 genes); Acidothermus cellulolyticus 11B (22 genes); Saccharopolyspora erythraea NRRL 2338 (21 genes); Actinosynnema mirum DSM 43827 (21 genes); Saccharomonospora viridis DSM 43017 (20 genes); Nakamurella multipartita DSM 44233 (19 genes)
Most common sites: TCGTGAAAGCATTCACAA, TCGTGAAGAATTTCACGA, TTGTGCGTGCGTTCACAA, TCGTGAATACCTTCACGA, TCGTGAATCCCTTCACGA, TCGTGAATGCGTTCACTT

Regulated gene orthologs, most conserved first:
- nuoA (NADH ubiquinone oxidoreductase chain A (EC 1.6.5.3)): 8 of 8 genomes (Franean1_6094, Francci3_0538, Noca_0520, Acel_0267, SACE_6902, Amir_6682, Svir_03160, Namu_0974)
- nuoB (NADH-ubiquinone oxidoreductase chain B (EC 1.6.5.3)): 8 of 8 genomes (Franean1_6093, Francci3_0539, Noca_0521, Acel_0268, SACE_6901, Amir_6681, Svir_03170, Namu_0975)
- nuoC (NADH-ubiquinone oxidoreductase chain C (EC 1.6.5.3)): 8 of 8 genomes (Franean1_6092, Francci3_0540, Noca_0522, Acel_0269, SACE_6900, Amir_6680, Svir_03180, Namu_0976)
- nuoD (NADH-ubiquinone oxidoreductase chain D (EC 1.6.5.3)): 8 of 8 genomes (Franean1_6091, Francci3_0541, Noca_0523, Acel_0270, SACE_6899, Amir_6679, Svir_03190, Namu_0977)
- nuoE (NADH-ubiquinone oxidoreductase chain E (EC 1.6.5.3)): 8 of 8 genomes (Franean1_6090, Francci3_0542, Noca_0524, Acel_0271, SACE_6898, Amir_6678, Svir_03200, Namu_0978)
- nuoF (NADH-ubiquinone oxidoreductase chain F (EC 1.6.5.3)): 8 of 8 genomes (Franean1_6089, Francci3_0543, Noca_0525, Acel_0272, SACE_6897, Amir_6677, Svir_03210, Namu_0979)
- nuoG (NADH-ubiquinone oxidoreductase chain G (EC 1.6.5.3)): 8 of 8 genomes (Franean1_6088, Francci3_0544, Noca_0526, Acel_0273, SACE_6896, Amir_6676, Svir_03220, Namu_0980)
- nuoH (NADH-ubiquinone oxidoreductase chain H (EC 1.6.5.3)): 8 of 8 genomes (Franean1_6087, Francci3_0545, Noca_0527, Acel_0274, SACE_6895, Amir_6675, Svir_03230, Namu_0981)
- nuoI (NADH-ubiquinone oxidoreductase chain I (EC 1.6.5.3)): 8 of 8 genomes (Franean1_6086, Francci3_0546, Noca_0528, Acel_0275, SACE_6894, Amir_6674, Svir_03240, Namu_0982)
- nuoJ (NADH-ubiquinone oxidoreductase chain J (EC 1.6.5.3)): 8 of 8 genomes (Franean1_6085, Francci3_0547, Noca_0529, Acel_0276, SACE_6893, Amir_6673, Svir_03250, Namu_0983)
- nuoK (NADH-ubiquinone oxidoreductase chain K (EC 1.6.5.3)): 8 of 8 genomes (Franean1_6084, Francci3_0548, Noca_0530, Acel_0277, SACE_6892, Amir_6672, Svir_03260, Namu_0984)
- nuoL (NADH-ubiquinone oxidoreductase chain L (EC 1.6.5.3)): 8 of 8 genomes (Franean1_6083, Francci3_0549, Noca_0531, Acel_0278, SACE_6891, Amir_6671, Svir_03270, Namu_0985)
- nuoM (NADH-ubiquinone oxidoreductase chain M (EC 1.6.5.3)): 8 of 8 genomes (Franean1_6082, Francci3_0550, Noca_0532, Acel_0279, SACE_6890, Amir_6670, Svir_03280, Namu_0986)
- nuoN (NADH-ubiquinone oxidoreductase chain N (EC 1.6.5.3)): 8 of 8 genomes (Franean1_6081, Francci3_0551, Noca_0533, Acel_0280, SACE_6889, Amir_6669, Svir_03290, Namu_0987)
- rex (Redox-sensitive transcriptional regulator Rex): 8 of 8 genomes (Franean1_6132, Francci3_0484, Noca_0493, Acel_0239, SACE_6947, Amir_6731, Svir_02840, Namu_0919)
- hemD (Uroporphyrinogen-III methyltransferase (EC 2.1.1.107) / Uroporphyrinogen-III synthase (EC 4.2.1.75)): 8 of 8 genomes (Franean1_6129, Francci3_0487, Noca_0496, Acel_0236, SACE_6944, Amir_6728, Svir_02870, Namu_0920)
- COG0142 (Octaprenyl-diphosphate synthase (EC 2.5.1.-) / Dimethylallyltransferase (EC 2.5.1.1) / Geranyltranstransferase (farnesyldiphosphate synthase) (EC 2.5.1.10) / Geranylgeranyl pyrophosphate synthetase (EC 2.5.1.29)): 7 of 8 genomes (Franean1_6080, Francci3_0552, Noca_0534, Acel_0281, SACE_6888, Amir_6668, Namu_0988)
- hemA (Glutamyl-tRNA reductase (EC 1.2.1.70)): 7 of 8 genomes (Franean1_6131, Francci3_0485, Noca_0494, Acel_0238, SACE_6946, Amir_6730, Svir_02850)
- hemC (Porphobilinogen deaminase (EC 2.5.1.61)): 7 of 8 genomes (Franean1_6130, Francci3_0486, Noca_0495, Acel_0237, SACE_6945, Amir_6729, Svir_02860)
- COG0644 (Putative NAD-dependent reductase, COG0644): 6 of 8 genomes (Franean1_6095, Francci3_0537, Acel_0266, SACE_6903, Amir_6683, Namu_0973)
- whiB (WhiB-family transcriptional regulator involved in differentiation and sporulation): 6 of 8 genomes (Noca_1713, Acel_0560, SACE_6426, Amir_6289, Svir_30700, Namu_1412)
- hemB (Porphobilinogen synthase (EC 4.2.1.24)): 5 of 8 genomes (Franean1_6128, Francci3_0488, Noca_0497, Acel_0235, Svir_02880)

Regulog: Rex - Frankineae/Propionibacterineae/Pseudonocardiaceae
Biological process: Energy metabolism
Effector: NADH
Regulator family: Rex
